ERK and AKT pathway on lymphangiogenesis
Ras Pathways on Prox1 and Lymphangiogenesis: Insights for Therapeutics. Khoa Bui, et al. Front Cardiovasc Med. 2020;7:597374. PMC7688453, F1

Overview of ERK and AKT pathway on lymphangiogenesis. Both pathways influence different aspects of lymphatic remodeling upon activation of VEGFR-3, leading to downstream phosphorylation of signaling proteins (). Crosstalk occurs across the pathways primarily as a means of negative regulation (–). Current therapies to inhibit these signaling pathways involve the sequestration of VEGFR and its ligands (–). Created with BioRender.com.

Candidate Homo sapiens genes, from OCR of the figure and alias matching: VEGFA, VEGFC, GRB2, NF1, RASA1, RASA4, PTEN, PDK1, PROX1, ELK1, MYC, TSC2, TSC1, ATF1
Candidate Mus musculus genes, from OCR of the figure and alias matching: Vegfa, Grb2, Spred1, Nf1, Rasa1, Spred2, ras, Rasal3, Rasa4, Pten, Pdk1, Prox1, Myc, Tsc2, Tsc1, Atf1
